Organism: Chlamydia trachomatis serovar L2 (strain ATCC VR-902B / DSM 19102 / 434/Bu)

Member: Acyl carrier protein, gene acpP (CTL0488), UniProt B0B7F2
  Location: Cytoplasm
  Function: Carrier of the growing fatty acid chain in fatty acid biosynthesis.
  Evidence for the pathway: by sequence model

Pathway: fatty acid biosynthesis (lipid metabolism) in Chlamydia trachomatis serovar L2 (strain ATCC VR-902B / DSM 19102 / 434/Bu).
